Compound: 3-Geranylgeranylindole
KEGG compound C20525
Also called: 3-(Geranylgeranyl)indole

## Properties
* Formula: C28H39N
* Exact mass: 389.3083
* Mol weight: 389.61

## Reactions
* Geranylgeranyl diphosphate + Indoleglycerol phosphate <=> 3-Geranylgeranylindole + D-Glyceraldehyde 3-phosphate + Diphosphate (R10349)
* 3-Geranylgeranylindole + Oxygen + NADPH + H+ <=> 10,11-Epoxy-3-geranylgeranylindole + NADP+ + H2O (R10350, EC 1.14.13.-)

## Pathways
* Indole diterpene alkaloid biosynthesis (map00403)
* Metabolic pathways (map01100)
* Biosynthesis of secondary metabolites (map01110)

## Modules
* Paspaline biosynthesis, geranylgeranyl-PP + indoleglycerol phosphate => paspaline (M00661)

## Cross-references
* PubChem: 172232272
